C6a-C8y:O6a+*-*+N5x:C8y+O6a-C8y+O1a; C8y-C8y:N5x+*-*+O1a:C6a+N4x-C8y+N5x; N4x-N5x:*-*:C8y+C8y-C8y+C8y; N5x-N5x:C8y+*-*+C8y:C8y-C8y; O6a-O1a:C6a+*-*+C8y:*-*
KEGG reaction class RC01090 (atom-type changes at the reaction centre, the different atoms and the matched atoms)

## Substrate-product pairs
* Tetrahydroxypteridine / Xanthine-8-carboxylate

## Reactions
* Tetrahydroxypteridine <=> Xanthine-8-carboxylate (R04154)
